lgoR
Escherichia coli K-12 MG1655, RegulonDB 14.5

Location: 4594937-4595851, reverse strand
Promoter sequences: the transcription start is the capital letter

Genes in order:
1. lgoR (b4357): putative DNA-binding transcriptional regulator LgoR

Transcription units:
- lgoR, from promoter lgoRp4 (sigma24), start -96 from lgoR, sequence aacattcatcgtagacatgattcggctctccactttttgttgccttagatatcaatgaaaAtgaaaaatggcagcggaacg; activated by CRP-cyclic-AMP; repressed by UxuR, ExuR-α-D-galacturonate, α-D-glucuronate-. Weak evidence.
